Pathway figure: Nitrosative/Oxidative Stress Conditions Regulate Thioredoxin-Interacting Protein (TXNIP) Expression and Thioredoxin-1 (TRX-1) Nuclear Localization
Paper: Nitrosative/Oxidative Stress Conditions Regulate Thioredoxin-Interacting Protein (TXNIP) Expression and Thioredoxin-1 (TRX-1) Nuclear Localization. Fernando Toshio Ogata, et al. PLoS One. 2013;8(12):e84588. PMC3869934, F9

Caption: (A) The Ras-Raf-MEK-ERK 1/2 signaling pathway is activated in HeLa wild-type cells after exposure to 0.5 mM SNAP or 0.5 mM H2O2 (1). Under these conditions expression of TXNIP is down-regulated at mRNA and protein levels (2) and TRX-1 and the ERK 1/2 MAP kinases, independently of each other, migrate to the nuclear compartment (3). (B) Nuclear migration of TRX-1 and the ERK 1/2 MAP kinases is prevented in three situations: HeLa cells pre-incubated with the MEK inhibitor PD98059 (4), HeLa cells over-expressing the cytoplasmic anchor of ERK 1/2 MAP kinases – PEA-15 (5), HeLa cells over-expressing the physiological inhibitor of TRX-1, TXNIP (6).
